Regulator: NFATC2IP (nuclear factor of activated T cells 2 interacting protein)
Species: Homo sapiens
Database: CollecTRI2
Regulator class: candidate transcription cofactor
Content: signed links from curated resources and from text mining of abstracts (ExTRI2); counts in brackets are statements of an increase or a decrease

Activated targets (6):
- ADAMTS6 (ADAM metallopeptidase with thrombospondin type 1 motif 6): ExTRI2; PMID 34265397
- FAS (Fas cell surface death receptor): ExTRI2 (2 up, 0 down); PMID 22860458, 23170112
- IFNG (interferon gamma): ExTRI2; PMID 15327772
- IL3 (interleukin 3): ExTRI2; PMID 11067921
- IL4 (interleukin 4): ExTRI2 (8 up, 1 down); PMID 8943202, 11435475, 20133688, 16352630, 15327772
- TNF (tumor necrosis factor): ExTRI2; PMID 22860458, 24684953

Repressed targets (7):
- DIABLO (diablo IAP-binding mitochondrial protein): ExTRI2; PMID 22860458
- NFATC1 (nuclear factor of activated T cells 1): ExTRI2; PMID 22105856, 31666531
- NFATC2 (nuclear factor of activated T cells 2): ExTRI2; PMID 22105856
- NFKBIA (NFKB inhibitor alpha): ExTRI2; PMID 22105856
- PIK3CA (phosphatidylinositol-4,5-bisphosphate 3-kinase catalytic subunit alpha): ExTRI2; PMID 33600463
- TRAF2 (TNF receptor associated factor 2): ExTRI2; PMID 22105856
- TRAF6 (TNF receptor associated factor 6): ExTRI2; PMID 22105856

Targets with no sign in the literature, given a positive sign by the database's default rules (3):
- EME1 (essential meiotic structure-specific endonuclease 1): ExTRI2; PMID 33184279
- MUS81 (MUS81 structure-specific endonuclease subunit): ExTRI2; PMID 33184279
- TNFRSF1A (TNF receptor superfamily member 1A): ExTRI2; PMID 24684953
